EC 3.4.22.44: nuclear-inclusion-a endopeptidase (BRENDA)

Fellers, J.P.; Collins, G.B.; Hunt, A.G. The NIa-proteinase of different plant potyviruses provides specific resistance to viral infection (1998), Crop Sci., 38, 1309-1319.
Organisms: potato virus Y, potato virus Y PVY, tobacco etch virus, tobacco etch virus TEV, tobacco vein mottling virus, tobacco vein mottling virus TVMV
Protein: PVY [potato virus Y, potato virus Y PVY]; TEV [tobacco etch virus, tobacco etch virus TEV]; TVMV [tobacco vein mottling virus, tobacco vein mottling virus TVMV]
Application: agriculture (induction of pathogen derived resistance to plant viruses) [tobacco vein mottling virus, tobacco etch virus, potato virus Y]

Kim, D.H.; Choi, K.Y. Potyvirus NIa protease (1998), Handbook of proteolytic enzymes (Barrett, A. J. , Rawlings, N. D. , Woessner, J. F. , eds. ) Academic Press, , 721-723.
Organisms: potato virus Y, potato virus Y PVY, tobacco etch virus, tobacco etch virus TEV, tobacco vein mottling virus, tobacco vein mottling virus TVMV
Protein: PVY [potato virus Y, potato virus Y PVY]; TEV [tobacco etch virus, tobacco etch virus TEV]; TVMV [tobacco vein mottling virus, tobacco vein mottling virus TVMV]

Takahashi, T.; Nakanishi, M.; Yao, Y.; Uyeda, I.; Serizawa, N. Direct formation of human interleukin-11 by cis-acting system of plant virus protease in Escherichia coli (1998), Biosci. Biotechnol. Biochem., 62, 953-958.
Organisms: clover yellow vein virus, clover yellow vein virus ClYVV
Protein: ClYVV [clover yellow vein virus, clover yellow vein virus ClYVV]
Molecular weight: 23000 Da (mass spectrometry, N-terminal amino acid sequence) [clover yellow vein virus]
Cloning: expression in Escherichia coli [clover yellow vein virus]

Kim, D.H.; Hwang, D.C.; Kang, B.H.; Lew, J.; Han, J.S.; Song, B.O.D.; Choi, K.Y. Effects of internal cleavages and mutations in the C-terminal region of NIa protease of turnip mosaic potyvirus on the catalytic activity (1996), Virology, 226, 183-190.
Organisms: turnip mosaic potyvirus, turnip mosaic potyvirus TuMV
Protein: TuMV [turnip mosaic potyvirus, turnip mosaic potyvirus TuMV]
Natural substrates and products: nuclear inclusion protein a + H2O -> ? (the nuclear inclusion protein of potyviruses has two domains, the Vpg domain of 22 kDa and the C-terminal domain of 27 kDa which has proteolytic activity. The first cleavage at Ser223-Gly224 produces a 25 kDa protein. TuMV cleaves itself in cis, removing a 20 amino aicd peptide from the C-terminus. A second cleavage is very slow and occurs between Thr207-Ser208, resulting in a 24 kDa protein) [turnip mosaic potyvirus, turnip mosaic potyvirus TuMV]
Substrates and products: acetyl-Glu-Pro-Thr-Val-Tyr-His-Gln-Thr-Leu-amide + H2O -> ? [turnip mosaic potyvirus, turnip mosaic potyvirus TuMV]
KM: 2.22 mM for acetyl-Glu-Pro-Thr-Val-Tyr-His-Gln-Thr-Leu-amide (27 kDa full length protease) [turnip mosaic potyvirus]; 2.64 mM for acetyl-Glu-Pro-Thr-Val-Tyr-His-Gln-Thr-Leu-amide (25 kDa protease) [turnip mosaic potyvirus]
kcat: 0.32 s-1 for acetyl-Glu-Pro-Thr-Val-Tyr-His-Gln-Thr-Leu-amide (27 kDa full length protease) [turnip mosaic potyvirus]; 0.33 s-1 for acetyl-Glu-Pro-Thr-Val-Tyr-His-Gln-Thr-Leu-amide (25 kDa protease) [turnip mosaic potyvirus]
Variants: G224R (almost no self-cleavage of the 25 kDa protein) [turnip mosaic potyvirus]; comparison of the catalytic activities of wild-type, mutant and C-terminal truncated proteases [turnip mosaic potyvirus]
Temperature optimum: 15 °C (temperature optimum for the 24 kDa protein) [turnip mosaic potyvirus]
Thermal stability: 15 °C (instable above) [turnip mosaic potyvirus]

Kim, D.H.; Hwang, D.C.; Kang, B.H.; Lew, J.; Choi, K.Y. Characterization of NIa protease from turnip mosaic potyvirus exhibiting a low-temperature optimum catalytic activity (1996), Virology, 221, 245-249.
Organisms: turnip mosaic potyvirus, turnip mosaic potyvirus TuMV
Protein: TuMV [turnip mosaic potyvirus, turnip mosaic potyvirus TuMV]
Natural substrates and products: nuclear inclusion protein a + H2O -> ? [turnip mosaic potyvirus, turnip mosaic potyvirus TuMV]
Substrates and products: acetyl-Glu-Pro-Thr-Val-Tyr-His-Gln-Thr-Leu-amide + H2O -> ? [turnip mosaic potyvirus, turnip mosaic potyvirus TuMV]
KM: 0.51 mM for acetyl-Glu-Pro-Thr-Val-Tyr-His-Gln-Thr-Leu-amide (27 kDa full length protease, pH 7.0, 12°C) [turnip mosaic potyvirus]; 0.52 mM for acetyl-Glu-Pro-Thr-Val-Tyr-His-Gln-Thr-Leu-amide (27 kDa full length protease, pH 7.4, 12°C) [turnip mosaic potyvirus]; 0.62 mM for acetyl-Glu-Pro-Thr-Val-Tyr-His-Gln-Thr-Leu-amide (27 kDa full length protease, pH 8.0, 12°C) [turnip mosaic potyvirus]; 1.14 mM for acetyl-Glu-Pro-Thr-Val-Tyr-His-Gln-Thr-Leu-amide (27 kDa full length protease, pH 7.0, 25°C) [turnip mosaic potyvirus]; 1.2 mM for acetyl-Glu-Pro-Thr-Val-Tyr-His-Gln-Thr-Leu-amide (27 kDa full length protease, pH 7.4, 25°C) [turnip mosaic potyvirus]; 2.83 mM for acetyl-Glu-Pro-Thr-Val-Tyr-His-Gln-Thr-Leu-amide (27 kDa full length protease, pH 8.0, 25°C) [turnip mosaic potyvirus]
kcat: 0.12 s-1 for acetyl-Glu-Pro-Thr-Val-Tyr-His-Gln-Thr-Leu-amide (27 kDa full length protease, pH 7.0, 12°C) [turnip mosaic potyvirus]; 0.19 s-1 for acetyl-Glu-Pro-Thr-Val-Tyr-His-Gln-Thr-Leu-amide (27 kDa full length protease, pH 7.0, 25°C) [turnip mosaic potyvirus]; 0.22 s-1 for acetyl-Glu-Pro-Thr-Val-Tyr-His-Gln-Thr-Leu-amide (27 kDa full length protease, pH 7.4, 12°C) [turnip mosaic potyvirus]; 0.34 s-1 for acetyl-Glu-Pro-Thr-Val-Tyr-His-Gln-Thr-Leu-amide (27 kDa full length protease, pH 7.4, 25°C) [turnip mosaic potyvirus]; 0.373 s-1 for acetyl-Glu-Pro-Thr-Val-Tyr-His-Gln-Thr-Leu-amide (27 kDa full length protease, pH 8.0, 12°C) [turnip mosaic potyvirus]; 1.01 s-1 for acetyl-Glu-Pro-Thr-Val-Tyr-His-Gln-Thr-Leu-amide (27 kDa full length protease, pH 8.0, 25°C) [turnip mosaic potyvirus]
Temperature optimum: 15 °C (temperature optimum of the 27 kDa full length protease. The optimum is not related to the C-terminal cleavage site but to the stability or flexibility of the structure of the NIa protease) [turnip mosaic potyvirus]

Hwang, D.C.; Kim, D.H.; Kang, B.H.; Song, B.D.; Choi, K.Y. Molecular cloning, expression, and purification of nuclear inclusion a protease from tobacco vein mottling virus (2000), Mol. Cells, 10, 148-155.
Organisms: tobacco vein mottling virus, tobacco vein mottling virus TVMV
Protein: TVMV [tobacco vein mottling virus, tobacco vein mottling virus TVMV]
Natural substrates and products: nuclear inclusion protein a + H2O -> ? [tobacco vein mottling virus, tobacco vein mottling virus TVMV]
Substrates and products: acetyl-Arg-Glu-Thr-Val-Arg-Phe-Gln-Ser-Asp-amide + H2O -> ? [tobacco vein mottling virus, tobacco vein mottling virus TVMV]; acetyl-Asn-Asn-Val-Arg-Phe-Gln-Ser-Leu-amide + H2O -> acetyl-Asn-Asn-Val-Arg-Phe-Gln + Ser-Leu-amide [tobacco vein mottling virus, tobacco vein mottling virus TVMV]
KM: 0.216 mM for acetyl-Asn-Asn-Val-Arg-Phe-Gln-Ser-Leu-amide [tobacco vein mottling virus]; 0.217 mM for acetyl-Arg-Glu-Thr-Val-Arg-Phe-Gln-Ser-Asp-amide [tobacco vein mottling virus]
kcat: 0.071 s-1 for acetyl-Asn-Asn-Val-Arg-Phe-Gln-Ser-Leu-amide [tobacco vein mottling virus]; 0.079 s-1 for acetyl-Arg-Glu-Thr-Val-Arg-Phe-Gln-Ser-Asp-amide [tobacco vein mottling virus]
Cloning: expression in Escherichia coli [tobacco vein mottling virus]

Parks, T.D.; Howard, E.D.; Wolpert, T.J.; Arp, D.J.; Dougherty, W.G. Expression and purification of a recombinant tobacco etch virus NIa proteinase: biochemical analyses of the full-length and a naturally occurring truncated proteinase form (1995), Virology, 210, 194-201.
Organisms: tobacco etch virus, tobacco etch virus TEV
Protein: TEV [tobacco etch virus, tobacco etch virus TEV]
Natural substrates and products: nuclear inclusion protein a + H2O -> ? [tobacco etch virus, tobacco etch virus TEV]
Substrates and products: Pro-Thr-Thr-Glu-Leu-Tyr-Phe-Gln-Ser-Gly-Thr-Val-Asp-Arg-Arg + H2O -> Pro-Thr-Thr-Glu-Leu-Tyr-Phe-Gln + Ser-Gly-Thr-Val-Asp-Arg-Arg [tobacco etch virus, tobacco etch virus TEV]
KM: 0.069 mM for Pro-Thr-Thr-Glu-Leu-Tyr-Phe-Gln-Ser-Gly-Thr-Val-Asp-Arg-Arg (27 kDa full length protease) [tobacco etch virus]; 0.271 mM for Pro-Thr-Thr-Glu-Leu-Tyr-Phe-Gln-Ser-Gly-Thr-Val-Asp-Arg-Arg (truncated protease) [tobacco etch virus]
kcat: 0.033 s-1 for Pro-Thr-Thr-Glu-Leu-Tyr-Phe-Gln-Ser-Gly-Thr-Val-Asp-Arg-Arg (truncated protease) [tobacco etch virus]; 0.18 s-1 for Pro-Thr-Thr-Glu-Leu-Tyr-Phe-Gln-Ser-Gly-Thr-Val-Asp-Arg-Arg (27 kDa full length protease) [tobacco etch virus]

Wisler, G.C.; Purcifull, D.E.; Hiebert, E. Characterization of the P1 protein and coding region of the zucchini yellow mosaic virus (1995), J. Gen. Virol., 76, 37-45.
Organisms: zucchini yellow mosaic virus, zucchini yellow mosaic virus ZYMV
Organism: ZYMV []

Garcia, J.A.; Cervera, M.T.; Riechmann, J.L.; Lopez-Otin, C. Inhibitory effects of human cystatin C on plum pox potyvirus proteases (1993), Plant Mol. Biol., 22, 697-701.
Organisms: Plum pox virus, Plum pox virus PPV
Protein: PPV [Plum pox virus, Plum pox virus PPV]
Natural substrates and products: nuclear inclusion protein a + H2O -> ? [Plum pox virus, Plum pox virus PPV]

Carrington, J.C.; Haldeman, R.; Dolja, V.V.; Restrepo-Hartwig, M.A. Internal cleavage and trans-proteolytic activities of the VPg-proteinase (NIa) of tobacco etch potyvirus in vivo (1993), J. Virol., 67, 6995-7000.
Organisms: tobacco etch virus
Natural substrates and products: nuclear inclusion protein a + H2O -> ?
Variants: E189L (no self-cleavage)

Vardi, E.; Sela, I.; Edelbaum, O.; Livneh, O.; Kuznetsova, L.; Stram, Y. Plants transformed with a cistron of a potato virus Y protease (NIa) are resistant to virus infection (1993), Proc. Natl. Acad. Sci. USA, 90, 7513-7517.
Organisms: potato virus Y
Application: agriculture plants transformed with a NIa cistron show a high degree of resistance to potato virus Y potato virus Y

Rorrer, K.; Parks, T.D.; Scheffler, B.; Bevan, M.; Dougherty, W.G. Autocatalytic activity of the tobacco etch virus NIa proteinase in viral and foreign protein sequences (1992), J. Gen. Virol., 73, 775-783.
Organisms: tobacco etch virus
Natural substrates and products: nuclear inclusion protein a + H2O -> ?

Parks, T.D.; Dougherty, W.G. Substrate recognition by the NIa proteinase of two potyviruses involves multiple domains: characterization using genetically engineered hybrid proteinase molecules (1991), Virology, 182, 17-27.
Organisms: tobacco etch virus, tobacco vein mottling virus
Natural substrates and products: nuclear inclusion protein a + H2O -> ? (analysis of cleavage sites, specific for its own polypeptide chain, no cleavage of other potyvirus NIa proteins) [tobacco vein mottling virus, tobacco etch virus]

Garcia, J.A.; Riechmann, J.L.; Martin, M.T.; Lain, S. Proteolytic activity of the plum pox potyvirus NIa-protein on excess of natural and artificial substrates in Escherichia coli (1989), FEBS Lett., 257, 269-273.
Organisms: Plum pox virus
Natural substrates and products: nuclear inclusion protein a + H2O -> ?
Inhibitors (-): no competitive inhibition of the proteolytic activity by the presence of excess of different protease mutants

Kang, H.; Lee, Y.J.; Goo, J.H.; Park, W.J. Determination of the substrate specificity of turnip mosaic virus NIa protease using a genetic method (2001), J. Gen. Virol., 82, 3115-3117.
Organisms: turnip mosaic potyvirus, turnip mosaic potyvirus TuMV
Protein: TuMV [turnip mosaic potyvirus, turnip mosaic potyvirus TuMV]
Substrates and products: consensus substrate sequence: Yaa-Val-Arg-His-Gln-/-Ser, with Yaa being a aliphatic amino acid and the scissile bond being located between Gln and Ser [turnip mosaic potyvirus, turnip mosaic potyvirus TuMV]; turnip mosaic virus polyprotein + H2O -> ? (cleaved at seven differnt locations) [turnip mosaic potyvirus, turnip mosaic potyvirus TuMV]
Names used: NIa protease [turnip mosaic potyvirus]

Farreyrol, K.; Pearson, M.N.; Grisoni, M.; Cohen, D.; Beck, D. Vanilla mosaic virus isolates from French Polynesia and the Cook Islands are Dasheen mosaic virus strains that exclusively infect vanilla (2006), Arch. Virol., 151, 905-919.
Organisms: Vanilla mosaic virus
Protein: CI-6K2-NIa (Q708F7) (polyprotein, part of the nuclear inclusion protein gene NIa of Vanilla mosaic virus-CI; VanMV, isolate from Vanilla tahitensis)
Specific activity: amino acid and nucleotide identity percentages across the whole coat protein shown, the coat protein core region and the 3' non-translated region indicated, sequence identity to several Potyvirus strains determined, phylogenetic tree analysis performed
Purification: gel filtration
Names used: NIa protein

Han, H.E.; Sellamuthu, S.; Shin, B.H.; Lee, Y.J.; Song, S.; Seo, J.S.; Baek, I.S.; Bae, J.; Kim, H.; Yoo, Y.J.; Jung, Y.K.; Song, W.K.; Han, P.L.; Park, W.J. The nuclear inclusion a (NIa) protease of turnip mosaic virus (TuMV) cleaves amyloid-beta (2010), PLoS ONE, 5, e15645.
Organisms: turnip mosaic virus
Protein: TuMV
Substrates and products: amyloid-beta peptide + H2O -> ? (degradation of oligomeric as well as monomeric forms of Amyloid-beta, presence of the consensus sequence, Val12-His-His-Gln15, near the presumptive alpha-secretase cleavage site of the amyloid-beta peptide); NIa possesses a relatively strict substrate specificity with a preference for Val-Xaa-His-GlnQ, with the scissile bond located after Gln
Inhibitors (-): NEM (does not completely inhibit NIa activity)
Function: overexpression of NIa in rat B103 neuroblastoma cells results in a significant reduction in cell death caused by both intracellularly generated and exogenously added Amyloidbeta. Moreover, lentiviral-mediated expression of NIa in APPsw/PS1 transgenic mice significantly reduces the levels of Amyloid-beta and plaques in the brain; physiological function (the nuclear inclusion a protease of turnip mosaic virus is responsible for the processing of the viral polyprotein into functional proteins. Degradation of Amyloid-beta in the cytoplasm can be a novel strategy to control the levels of Amyloid-beta, plaque formation, and the associated cell death)
Localisation: cytosol (predominantly)
Variants: overexpression of HA-tagged NIa in rat B103 neuroblastoma cells and lentiviral-mediated expression of NIa in APPsw/PS1 transgenic mice or human 293T cells, the pattern of NIa expression shows a wide distribution throughout the mouse brain including the cerebral cortex, hippocampus, amygdala, and thalamus, and the Amyloid-beta deposition in the prefrontal cortex, parietal cortex, hippocampus and piriform cortex is remarkably decreased in the brain infused with Lenti-NIa in comparison to the brain infused with Lenti-GFP. Expression of wild-type and utant, with an Asp to Ala substitution in the catalytic triad,.Amyloid-beta intracellularly in B103 cells using the plasmid pGFPUb-Abeta, encoding a triple fusion protein of green fluorescent protein, ubiquitin, and Amylod-beta. The peptide bond between ubiquitin and Amyloid-beta is cleaved quickly by endogenous deubiquitinating enzymes, generating an equimolar ratio of GFP-ubiquitin and Amyloid-beta in the cytosol
pH optimum: 7.4 (assay at)
Temperature optimum: 25 °C (assay at)
Cloning: cloning of NIa in Escherichia coli, overexpression of HA-tagged NIa in rat B103 neuroblastoma cells
Names used: NIa protease; nuclear inclusion a protease

Sun, P.; Austin, B.P.; Toezser, J.; Waugh, D.S. Structural determinants of tobacco vein mottling virus protease substrate specificity (2010), Protein Sci., 19, 2240-2251.
Organisms: tobacco vein mottling virus
Protein: Q9J0W2 (TVMV)
Substrates and products: the S3 and S4 pockets are mainly responsible for the substrate specificity, comparison to the specificity of the tobacco etch virus, TEV, protease, structural determinants of substrate specificity, overview. The TVMV protease is less tolerant of variation at the P1' position than TEV protease, and substitutions in the P6 position are more readily tolerated by TVMV than TEV protease; RETVRFQSD + H2O -> ?; TETVRFQSGTRR + H2O -> ?
KM: 0.082 mM for TETVRFQSGTRR (recombinant wild-type TVMV protease, pH 7.0, 30°C); 0.108 mM for TETVRFQSGTRR (recombinant mutant TVMV1-217 protease, pH 7.0, 30°C)
kcat: 0.092 s-1 for TETVRFQSGTRR (recombinant wild-type TVMV protease, pH 7.0, 30°C); 0.094 s-1 for TETVRFQSGTRR (recombinant mutant TVMV1-217 protease, pH 7.0, 30°C)
kcat/KM: 0.87 mM-1 s-1 for TETVRFQSGTRR (recombinant mutant TVMV1-217 protease, pH 7.0, 30°C); 1.12 mM-1 s-1 for TETVRFQSGTRR (recombinant wild-type TVMV protease, pH 7.0, 30°C)
Function: physiological function (the TVMV genome is translated into a single large polyprotein that is subsequently processed by three virally encoded proteases. Seven of the nine cleavage events are carried out by the NIa protease)
Variants: C151A (catalytically inactive mutant TVMV protease); K65A/K67A/C151A (catalytically inactive mutant TVMV protease); a truncation mutant of TVMV protease lacking the 20 C-terminal amino acid residues, TVMV1-217 protease, shows reduced activity compared to the wild-type enzyme
Subunits: three-dimensional structure of TVMV protease, overview
pH optimum: 7 (assay at)
Temperature optimum: 30 °C (assay at)
Crystal structure: purified recombinant mutant TVMV protease K65A/K67A/C151A in complex with a canonical peptide substrate RETVRFQSD, mixing of protein solution with 10 mg/ml protein with a fivefold molar excess of the peptide substrate RETVRFQSD, crystallization from a solution consisting of 0.2 M potassium formate and 20% PEG 3350, space group P212121, X-ray diffraction structure determination and analysis at 1.7 A resolution, the 20-residue C-terminus of TVMV protease is disordered, molecular replacement, using the crystal structure of TEV protease, PDB code 1Q31
Cloning: expression of wild-type and mutant enzymes in Escherichia coli strain BL21(DE3)
Names used: tobacco vein mottling virus protease

Mathur, C.; Jimsheena, V.K.; Banerjee, S.; Makinen, K.; Gowda, L.R.; Savithri, H.S. Functional regulation of PVBV nuclear inclusion protein-a protease activity upon interaction with viral protein genome-linked and phosphorylation (2012), Virology, 422, 254-264.
Organisms: Chilli veinal mottle virus
Protein: PVBV
Natural substrates and products: interaction between purified recombinant NIa-Pro and VPg domains, overview
Substrates and products: WDGGEVAHQAGESV + H2O -> WDGGEVAHQ + AGESV
KM: 0.05 mM for WDGGEVAHQAGESV (recombinant S129D NIa-Pro mutant, pH 8.5, 25°C); 0.06 mM for WDGGEVAHQAGESV (recombinant S129A NIa-Pro mutant, pH 8.5, 25°C); 0.15 mM for WDGGEVAHQAGESV (recombinant S129D NIa-Pro mutant in presence of the VPg domain, pH 8.5, 25°C); 0.44 mM for WDGGEVAHQAGESV (recombinant wild-type NIa-Pro, pH 8.5, 25°C); 0.45 mM for WDGGEVAHQAGESV (recombinant E191A VPg-Pro mutant, pH 8.5, 25°C); 0.69 mM for WDGGEVAHQAGESV (recombinant W143A NIa-Pro mutant, pH 8.5, 25°C); 1.67 mM for WDGGEVAHQAGESV (recombinant VPg-Pro, pH 8.5, 25°C); 11.4 mM for WDGGEVAHQAGESV (recombinant W143A NIa-Pro mutant in presence of the VPg domain, pH 8.5, 25°C)
kcat: 0.002 s-1 for WDGGEVAHQAGESV (recombinant W143A NIa-Pro mutant, pH 8.5, 25°C); 0.004 s-1 for WDGGEVAHQAGESV (recombinant S129D NIa-Pro mutant, pH 8.5, 25°C); 0.005 s-1 for WDGGEVAHQAGESV (recombinant S129A NIa-Pro mutant, pH 8.5, 25°C); 0.006 s-1 for WDGGEVAHQAGESV (recombinant S129D NIa-Pro mutant in presence of the VPg domain, pH 8.5, 25°C); 0.01 s-1 for WDGGEVAHQAGESV (recombinant W143A NIa-Pro mutant in presence of the VPg domain, pH 8.5, 25°C); 0.034 s-1 for WDGGEVAHQAGESV (recombinant wild-type NIa-Pro, pH 8.5, 25°C); 0.063 s-1 for WDGGEVAHQAGESV (recombinant E191A VPg-Pro mutant, pH 8.5, 25°C); 0.23 s-1 for WDGGEVAHQAGESV (recombinant VPg-Pro, pH 8.5, 25°C)
Function: the full-length potyviral genome protease, VPg-Pro, has two domains: an N-terminal viral protein genome-linked, VPg, and a C-terminal protease NIa-Pro. Regulation of nuclear inclusion protein-a protease is crucial for polyprotein processing and hence, for successful infection by potyviruses, mechanisms regulating nuclear inclusion protein-a protease activity. Firstly, the influence of the VPg domain on the proteolytic activity of NIa-Pro increases when the two domains interact each other. Secondly, the protease activity of NIa-Pro can also be modulated by phosphorylation at Ser129. interaction with VPg as well as phosphorylation of Ser129 relays a signal through Trp143 present at the protein surface to the active site pocket by subtle conformational changes, thus modulating protease activity of NIa-Pro, molecular modeling, homology modeling, and molecular dynamics simulations, overview
Post-translational modification: phosphoprotein (the protease activity of NIa-Pro can be modulated by phosphorylation at Ser129)
Variants: C151A (site-directed mutagenesis, a NIa-Pro active site mutant); E191A (site-directed mutagenesis, a VPg-Pro mutant); S129A (site-directed mutagenesis, a NIa-Pro phosphorylation-deficient mutant); S129D (site-directed mutagenesis, a NIa-Pro phosphorylation-mimic mnutant); W143A (site-directed mutagenesis, the NIa-Pro W143A mutant can bind the substrate with almost equal affinity as that of the wild-type protease, although its ability to catalyze the cleavage reaction is highly reduced)
pH optimum: 8.5 (assay at)
Temperature optimum: 25 °C (assay at)
Cloning: co-expression of NIa-Pro and Vg-Pro in Escherichia coli
Names used: NIa-Pro; nuclear inclusion protein-a protease

Gao, L.; Shen, W.T.; Yan, P.; Tuo, D.C.; Li, X.Y.; Zhou, P. A set of host proteins interacting with papaya ringspot virus NIa-Pro protein identified in a yeast two-hybrid system (2012), Acta Virol., 56, 25-30.
Organisms: papaya ringspot virus
Natural substrates and products: the enzyme interacts with proteins EIF3G, FBPA1, FK506BP, GTPBP, MSRB1, and MTL; nuclear inclusion protein a + H2O -> ?
Cloning: expressed in yeast
Names used: NIa-Pro; nuclear inclusion protein A protease

Mathur, C.; Savithri, H.S. Novel ATPase activity of the polyprotein intermediate, Viral Protein genome-linked-Nuclear Inclusion-a protease, of Pepper vein banding potyvirus (2012), Biochem. Biophys. Res. Commun., 427, 113-118.
Organisms: Chilli veinal mottle virus
Natural substrates and products: nuclear inclusion protein a + H2O -> ?
Function: physiological function (potyviral protein genome-linked, established as an intrinsically disordered domain, undergoes plausible structural alterations upon interaction with globular nuclear inclusion-a protease which induces the ATPase activity)
Subunits: x * 29000, SDS-PAGE
Molecular weight: 29000 Da (x * 29000, SDS-PAGE)
Cloning: expressed in Escherichia coli BL21 pLysS cells
Names used: NIa-Pro; nuclear inclusion-a protease

Kim, T.K.; Han, H.E.; Kim, H.; Lee, J.E.; Choi, D.; Park, W.J.; Han, P.L. Expression of the plant viral protease NIa in the brain of a mouse model of Alzheimers disease mitigates Abeta pathology and improves cognitive function (2012), Exp. Mol. Med., 44, 740-748.
Organisms: turnip mosaic virus
Natural substrates and products: amyloid-beta + H2O -> ?
Function: physiological function (protease NIa not only reduces amyloid-beta pathology, but also improves behavioral deficits in mice)
Cloning: expressed in HEK-293T cells and Mus musculus brain
Names used: protease NIa

Casteel, C.L.; Yang, C.; Nanduri, A.C.; De Jong, H.N.; Whitham, S.A.; Jander, G. The NIa-Pro protein of Turnip mosaic virus improves growth and reproduction of the aphid vector, Myzus persicae (green peach aphid) (2014), Plant J., 77, 653-663.
Organisms: turnip mosaic virus
Natural substrates and products: nuclear inclusion protein a + H2O -> ?
Function: physiological function (the nuclear inclusion a-protease domain increases Myzus persicae growth and reproduction on both Nicotiana benthamiana and Arabidopsis thaliana)
Cloning: expressed in Nicotiana benthamiana and Arabidopsis thaliana leaves
Names used: NIa-Pro; nuclear inclusion a-protease

Shin, B.; Oh, H.; Park, S.M.; Han, H.E.; Ye, M.; Song, W.K.; Park, W.J. Intracellular cleavage of amyloid beta by a viral protease NIa prevents amyloid beta-mediated cytotoxicity (2014), PLoS ONE, 9, e98650.
Organisms: turnip mosaic virus
Substrates and products: amyloid beta + H2O -> ? (the enzyme cleaves monomeric and oligomeric amyloid beta at a similar rate in vitro)
Function: physiological function (oligomeric amyloid beta-induced cytotoxicity and mitochondrial dysfunction are significantly ameliorated by the enzyme. The enzyme prevents mitochondrial deposition of amyloid beta)
Names used: NIA

Zheng, N.; Huang, X.; Yin, B.; Wang, D.; Xie, Q. An effective system for detecting protein-protein interaction based on in vivo cleavage by PPV NIa protease (2012), Protein Cell, 3, 921-928.
Organisms: Plum pox virus
Natural substrates and products: P-sG polyprotein + H2O -> ?
Subunits: x * 29000, SDS-PAGE
Molecular weight: 29000 Da (x * 29000, SDS-PAGE)
Cloning: an expression cassette in which EGFP protein is expressed downstream of NIa protease and site F is transcribed within Escherichia coli strain BL21 (DE3)
Names used: NIa protease

Martinez, F.; Rodrigo, G.; Aragones, V.; Ruiz, M.; Lodewijk, I.; Fernandez, U.; Elena, S.F.; Daros, J.A. Interaction network of tobacco etch potyvirus NIa protein with the host proteome during infection (2016), BMC Genomics, 17, 87 .
Organisms: tobacco etch virus
Function: physiological function (potyviral NIa targets many host elements during infection, establishing a network in which information is efficiently transmitted)
Names used: NIA (polyprotein consisting of two domains, viral protein genome-linked (VPg) and protease (NIaPro), separated by an inefficiently utilized selfproteolytic site); potyviral nuclear inclusion a (polyprotein consisting of two domains, viral protein genome-linked (VPg) and protease (NIaPro), separated by an inefficiently utilized selfproteolytic site)

Bak, A.; Cheung, A.L.; Yang, C.; Whitham, S.A.; Casteel, C.L. A viral protease relocalizes in the presence of the vector to promote vector performance (2017), Nat. Commun., 8, 14493 .
Organisms: turnip mosaic virus
Function: physiological function (NIa-Pro responds to the presence of the aphid vector during infection by relocalizing to the vacuole. Remarkably, vacuolar localization is required for the ability of NIa-Pro to enhance aphid reproduction on host plants, vacuole localization disappears when aphids are removed)
Localisation: NIa-Pro localizes in the cytoplasm and in the nucleus. In the presence of the insect vector, NIa-Pro relocalizes to the vacuole of the cell and this relocalization is essential for its ability to decrease plant defences and increase aphid performance on host plants
Names used: NIa-Pro